A KEGG ortholog group

[Reactions catalysed]
p-Cumate + Oxygen + NADH + H+ <=> cis-2,3-Dihydroxy-2,3-dihydro-p-cumate + NAD+ (R05247)

[Pathways]
Xylene degradation (map00622)
Metabolic pathways (map01100)
Microbial metabolism in diverse environments (map01120)
Degradation of aromatic compounds (map01220)

[Modules]
Cumate degradation, p-cumate => 2-oxopent-4-enoate + 2-methylpropanoate (M00539)

[Functional classification]
Enzymes > 1. Oxidoreductases > 1.18  Acting on iron-sulfur proteins as donors > 1.18.1  With NAD+ or NADP+ as acceptor > 1.18.1.3  ferredoxin---NAD+ reductase
Dioxygenases [br01602.html] > Dioxygenases in aromatic ring cleavage

This ortholog is p-cumate 2,3-dioxygenase ferredoxin reductase component.
KEGG ortholog K18227
Symbol: cmtAa
EC: 1.18.1.3

[References]
Eaton RW. p-Cumate catabolic pathway in Pseudomonas putida Fl: cloning and characterization of DNA carrying the cmt operon. J Bacteriol 178:1351-62 (1996) PMID:8631713
